RHEA:64848: (3Z)-hex-3-en-1-ol + benzoyl-CoA = (3Z)-hex-3-en-1-yl benzoate + CoA

Left side:
- (3Z)-hex-3-en-1-ol [(Z)-hex-3-en-1-ol]: CHEBI:28857; formula C6H12O, charge 0; SMILES CC/C=C\CCO
- benzoyl-CoA [benzoyl-CoA(4−)]: CHEBI:57369; formula C28H36N7O17P3S, charge -4; SMILES CC(C)(COP(=O)([O-])OP(=O)([O-])OC[C@H]1O[C@@H](n2cnc3c(N)ncnc32)[C@H](O)[C@@H]1OP(=O)([O-])[O-])[C@@H](O)C(=O)NCCC(=O)NCCSC(=O)c1ccccc1
Right side:
- (3Z)-hex-3-en-1-yl benzoate: CHEBI:156235; formula C13H16O2, charge 0; SMILES CC/C=C\CCOC(=O)c1ccccc1
- CoA [coenzyme A(4−)]: CHEBI:57287; formula C21H32N7O16P3S, charge -4; SMILES CC(C)(COP(=O)([O-])OP(=O)([O-])OC[C@H]1O[C@@H](n2cnc3c(N)ncnc32)[C@H](O)[C@@H]1OP(=O)([O-])[O-])[C@@H](O)C(=O)NCCC(=O)NCCS
Reaction SMILES (left to right): CC/C=C\CCO.CC(C)(COP(=O)([O-])OP(=O)([O-])OC[C@H]1O[C@@H](N2C=NC3=C2N=CN=C3N)[C@H](O)[C@@H]1OP(=O)([O-])[O-])[C@@H](O)C(=O)NCCC(=O)NCCSC(=O)C1=CC=CC=C1>>CC/C=C\CCOC(=O)C1=CC=CC=C1.CC(C)(COP(=O)([O-])OP(=O)([O-])OC[C@H]1O[C@@H](N2C=NC3=C2N=CN=C3N)[C@H](O)[C@@H]1OP(=O)([O-])[O-])[C@@H](O)C(=O)NCCC(=O)NCCS
Status: approved, chemically balanced.

Enzymes curated in Swiss-Prot (1 proteins, 1 organisms):
- Petunia hybrida (Petunia): BEBT1, Benzyl alcohol O-benzoyltransferase (Q6E593; physiological direction left-to-right; experimental; PMID:15286288)

Literature: PMID:15286288
